Organism: Bacillus licheniformis (strain ATCC 14580 / DSM 13 / JCM 2505 / CCUG 7422 / NBRC 12200 / NCIMB 9375 / NCTC 10341 / NRRL NRS-1264 / Gibson 46)

Sub-pathway: D-ribose 5-phosphate from beta-D-ribopyranose
Step 1 of 2: D-ribose pyranase, gene rbsD (BLi03842), UniProt Q65E56, EC 5.4.99.62
  beta-D-ribopyranose = beta-D-ribofuranose [RHEA:25432]
  Location: Cytoplasm
  Evidence for the pathway: by sequence model

Pathway: D-ribose degradation (carbohydrate metabolism) in Bacillus licheniformis (strain ATCC 14580 / DSM 13 / JCM 2505 / CCUG 7422 / NBRC 12200 / NCIMB 9375 / NCTC 10341 / NRRL NRS-1264 / Gibson 46).
